Progesterone
Felis catus, Comparative Toxicogenomics Database, MeSH D011374

Progesterone results in increased expression of mRNA:
- PTGES (PMID 22583354)

Interactions in context:
- PGR protein promotes the reaction [Progesterone results in increased abundance of Dinoprostone] (PMID 20334988)
- [Progesterone co-treated with Estradiol] results in increased expression of PTGES mRNA (PMID 22583354)
- [Progesterone co-treated with Estradiol] results in increased expression of PTGS2 mRNA (PMID 22583354)
